Pathway: malonyl-CoA biosynthesis
Organism: Escherichia fergusonii (strain ATCC 35469 / DSM 13698 / CCUG 18766 / IAM 14443 / JCM 21226 / LMG 7866 / NBRC 102419 / NCTC 12128 / CDC 0568-73)

Class: Lipid metabolism

Sub-pathway: malonyl-CoA from acetyl-CoA
Step 1 of 1: Acetyl-coenzyme A carboxylase carboxyl transferase subunit alpha, gene accA (EFER_0208), UniProt B7LW64, EC 2.1.3.15
  N(6)-carboxybiotinyl-L-lysyl-[protein] + acetyl-CoA = N(6)-biotinyl-L-lysyl-[protein] + malonyl-CoA [RHEA:54728]
  Location: Cytoplasm
  Evidence for the pathway: by sequence model
